YNCG0008W (SGD:S000006639)
Organism: Saccharomyces cerevisiae S288C
Type: Gene Ontology causal activity model

Annotated activities:
- YNCG0008W acts in translational elongation [PMID 9023104]
- YNCG0008W has triplet codon-amino acid adaptor activity [PMID 9023104]
Other statements:
- YNCG0008W (located in cytosol) [PMID 9023104]